(+)-6-hydroxypinoresinol (cpd34372) in ModelSEED biochemistry

formula C20H22O7, charge 0, mass 374.39; SMILES COc1cc([C@H]2OC[C@H]3[C@@H]2CO[C@]3(O)c2ccc(O)c(OC)c2)ccc1O; InChIKey JGWZMWCBIAYEIJ-AFHBHXEDSA-N

Synonyms: (1S,3aR,4S,6aR)-1,4-bis(4-hydroxy-3-methoxyphenyl)tetrahydro-1H,3H-furo[3,4-c]furan-1-ol; 6-hydroxypinoresinol

MetaCyc CPD-20976; ChEBI 155844

Formed in:
- H2O + (+)-Pinoresinol + Acceptor <=> Donor-H2 + (+)-6-hydroxypinoresinol (rxn42641)
- H2O + 2 Oxidized azurin + (+)-Pinoresinol <=> 2 H+ + 2 Reduced azurin + (+)-6-hydroxypinoresinol (rxn55771)
- H2O + (+)-Pinoresinol + 2 Oxidized-Azurins <=> 2 H+ + 2 Reduced-Azurins + (+)-6-hydroxypinoresinol (rxn59546)
Consumed in:
- H2O + Acceptor + (+)-6-hydroxypinoresinol <=> Donor-H2 + 2-methoxyhydroquinone + 4-(4-hydroxy-3-methoxyphenyl)-tetrahydro-3H-furo[3,4-c]furan-1-one (rxn41410)